ciliobrevin A
Homo sapiens, Comparative Toxicogenomics Database, MeSH C000598071

Effects on cell and tissue processes:
- ciliobrevin A results in decreased cellular metabolic process, in HeLa Cells (PMID 33526986)
- ciliobrevin A inhibits the reaction [Hydrogen Peroxide results in increased cilium assembly], in HeLa Cells (PMID 33526986)
- ciliobrevin A inhibits the reaction [TMSB4X protein results in increased cilium assembly], in HeLa Cells (PMID 33526986)
- ciliobrevin A results in decreased cilium assembly, in HeLa Cells (PMID 33526986)
